# HNRNPR
Organism: Homo sapiens
Identifier: O43390
Protein name: Heterogeneous nuclear ribonucleoprotein R

Regulation collected from pathway and interaction resources:
BMPR2 (Bone morphogenetic protein receptor type-2) acts on HNRNPR [HPRD, PhosphoPoint; PMID 15188402]
MYC (Myc proto-oncogene protein) activates HNRNPR [SPIKE; PMID 17093053]
Signalling regulators without a cited paper, each acts on HNRNPR: ALK [PhosphoPoint]
AR (Androgen receptor) regulates transcription of HNRNPR [HTRIdb; PMID 20610535]
FOXP3 (Forkhead box protein P3) regulates transcription of HNRNPR [HTRIdb; PMID 20554955]
TP53 (Cellular tumor antigen p53) induces transcription of HNRNPR [ARACNe-GTEx, HTRI, HTRIdb, DoRothEA confidence D; PMID 16980608]
Binding partners, no direction known: ABL1 [DOMINO, SPIKE; PMID 17474147]; CRK [DOMINO, SPIKE; PMID 17474147]; FARSA [HPRD, SPIKE; PMID 16169070]; FYN [DOMINO, SPIKE; PMID 17474147]; GRB2 [DOMINO, SPIKE; PMID 17474147]; NCK1 [DOMINO, SPIKE; PMID 17474147]; PRMT1 [HINT, HPRD, IntAct, Lit-BM-17, SPIKE; PMID 12183049, 16169070, 25416956, 31515488, 16713569]; RPL26 [HPRD, SPIKE; PMID 16169070]; SMN1 [BioGRID, HINT, HPRD, SPIKE; PMID 11773003, 11574476, 19928837, 16189514]

Intercellular roles and location: intracellular
NetPath pathways: Epidermal growth factor receptor (EGFR)